GPR27 (Homo sapiens): relations recorded in Comparative Toxicogenomics Database
This database curates links between chemicals and genes. Its gene-to-gene pairs are inferred by rule, often only because both genes are linked to the same chemical, so the cited papers may not show a direct effect.

GPR27 has its expression controlled by NOG [PMID 27188386].
GPR27 is affected by 17beta-estradiol [PMID 31614463]; N(alpha)-methyl-L-tryptophan [PMID 31054353]; Resveratrol [PMID 23557933]; atrazine [PMID 22378314]; belinostat [PMID 27188386]; benzo[a]pyrene [PMID 27901495]; bisphenol A [PMID 25181051, 32387340]; cadmium atom [PMID 23369406, 23851056]; cisplatin [PMID 27392435]; cobalt dichloride [PMID 19376846]; dorsomorphin [PMID 27188386]; doxorubicin [PMID 29803840]; mercury dibromide [PMID 26272509, 27188386]; panobinostat [PMID 26272509, 27188386]; phenylmercury acetate [PMID 26272509, 27188386]; sarin [PMID 19522546]; sunitinib [PMID 31533062]; trichostatin A [PMID 26272509, 27188386]; valproic acid [PMID 23179753, 24383497, 26272509, 27188386, 28001369]; vorinostat [PMID 27188386].